Receptor: LGR5+LRP5
Organism: Homo sapiens

Ligands in cell-cell communication lists:
- RSPO4 (R-spondin-4): listed by Cellinker (via LIANA), ICELLNET (via LIANA), LIANA consensus